An enzyme class
Reactions measured:
- NAD+ + Morphine <-> NADH + H+ + Morphinone
- NADP+ + Morphine <-> H+ + NADPH + Morphinone
- NADP+ + Codeine <-> H+ + NADPH + 7,8-Didehydro-4,5-epoxy-3-methoxy-17-methoxy-(5_)-morphinan-6-one
- NAD+ + Normorphine <-> NADH + H+ + Normorphinone
- NAD+ + Ethylmorphine <-> NADH + H+ + Ethylmorphinone
- NAD+ + Nalorphine <-> NADH + H+ + Nalorphinone
- NAD+ + Dihydrocodeine <-> NADH + H+ + Hydrocodone
- NAD+ + Codeine <-> NADH + H+ + 7,8-Didehydro-4,5-epoxy-3-methoxy-17-methoxy-(5_)-morphinan-6-one
- NADP+ + Ethylmorphine <-> H+ + NADPH + Ethylmorphinone
- NADP+ + Dihydrocodeine <-> H+ + NADPH + Hydrocodone
- NADP+ + Nalorphine <-> H+ + NADPH + Nalorphinone
- NADP+ + Normorphine <-> H+ + NADPH + Normorphinone

EC 1.1.1.218, morphine 6-dehydrogenase (SABIO-RK enzyme)
Other names: morphine:NAD(P)+ 6-oxidoreductase; naloxone reductase; reductase, naloxone
Class: Oxidoreductases > Acting on the CH-OH group of donors > With NAD(+) or NADP(+) as acceptor